Reaction: resmethrin (MNXM1371742) + H2O (WATER) = 5-Benzyl-3-furylmethyl alcohol (MNXM166533) + Methylchrysanthemic acid (MNXM168351)
Not balanced or not checked.
Compounds:
- resmethrin (MNXM1371742; chebi:8811), C22H26O3, charge 0, SMILES CC(C)=CC1C(C(=O)OCC2=COC(CC3=CC=CC=C3)=C2)C1(C)C
- H2O (WATER; mnx:WATER), H2O, charge 0, SMILES [H]O[H]
- 5-Benzyl-3-furylmethyl alcohol (MNXM166533; sabiorkM:24845), C12H12O2, charge 0, SMILES OCC1=COC(CC2=CC=CC=C2)=C1
- Methylchrysanthemic acid (MNXM168351; sabiorkM:24830)

The same reaction in each source database:
- SABIO-RK: H2O + Resmethrin = Methylchrysanthemic acid + 5-Benzyl-3-furylmethyl alcohol

Names: carboxylesterase
EC numbers: 3.1.1.1 (carboxylesterase)
Source identifiers: SABIO-RK 9985
MetaNetX MNXR134170
